(E)-1-(L-cysteinylglycin-S-yl)-N-hydroxy-2-(4-hydroxyphenyl)ethan-1-imine (cpd35388) in ModelSEED biochemistry

formula C13H17N3O5S, charge 0, mass 327.354; SMILES [NH3+][C@@H](CS/C(Cc1ccc(O)cc1)=N\O)C(=O)NCC(=O)[O-]; InChIKey XWMFADDZWPFBPQ-WSJCWXPMSA-N

Synonyms: (Z)-1-(L-cysteinylglycin-S-yl)-N-hydroxy-2-(4-hydroxyphenyl)ethan-1-imine

MetaCyc CPD-20052

Formed in:
- H2O + (E)-1-(glutathion-S-yl)-N-hydroxy-2-(4-hydroxyphenyl)ethan-1-imine <=> L-Glutamate + (E)-1-(L-cysteinylglycin-S-yl)-N-hydroxy-2-(4-hydroxyphenyl)ethan-1-imine (rxn42649)
Consumed in:
- H2O + (E)-1-(L-cysteinylglycin-S-yl)-N-hydroxy-2-(4-hydroxyphenyl)ethan-1-imine => H+ + L-Serylglycine + p-Hydroxyphenylacetothiohydroximate (rxn43080)
- H2O + (E)-1-(L-cysteinylglycin-S-yl)-N-hydroxy-2-(4-hydroxyphenyl)ethan-1-imine <=> Glycine + S-(Hydroxyphenylacetothiohydroximoyl)-L-cysteine (rxn43418)